GhCAL‐mediated regulatory pathway for the transition from vegetative to reproductive growth
High‐resolution temporal dynamic transcriptome landscape reveals a GhCAL‐mediated flowering regulatory pathway in cotton (Gossypium hirsutum L.). Shuaishuai Cheng, et al. Plant Biotechnol J. 2021 Jan;19(1):153-166. PMC7769237, F8

GhCAL‐mediated regulatory pathway for the transition from vegetative to reproductive growth. Squares represent nucleic acids, and ovals indicate proteins. Solid arrows represent the regulatory relationship that was verified in this study, and the dashed arrows indicate the predicted regulatory relationship.
